Glycine biosynthesis in Clostridium botulinum (strain Langeland / NCTC 10281 / Type F)

Class: Amino-acid biosynthesis

Sub-pathway: glycine from L-serine
Step 1 of 1: Serine hydroxymethyltransferase, gene glyA (CLI_2658), UniProt A7GGI2, EC 2.1.2.1
  (6R)-5,10-methylene-5,6,7,8-tetrahydrofolate + glycine + H2O = (6S)-5,6,7,8-tetrahydrofolate + L-serine [RHEA:15481]
  Cofactors: pyridoxal 5'-phosphate
  Location: Cytoplasm
  Function: Catalyzes the reversible interconversion of serine and glycine with tetrahydrofolate (THF) serving as the one-carbon carrier. This reaction serves as the major source of one-carbon groups required for the biosynthesis of purines, thymidylate, methionine, and other important biomolecules. Also exhibits THF-independent aldolase activity toward beta-hydroxyamino acids, producing glycine and aldehydes, via a retro-aldol mechanism.
  Evidence for the pathway: by sequence model
